4-cumylphenol
Chrysemys picta, Comparative Toxicogenomics Database, MeSH C516284

Interactions in context:
- 4-cumylphenol inhibits the reaction [[6-fluorotestosterone co-treated with Norgestrel] binds to and results in increased activity of AR protein] (PMID 33049310)
- 4-cumylphenol binds to and results in increased activity of ESR1 protein (PMID 33049310)
- 4-cumylphenol binds to and results in increased activity of THRA protein (PMID 33049310)
